RHEA:52416: 3-dehydro-4-phosphotetronate decarboxylase

Enzyme classification: EC 4.1.1.104, 3-dehydro-4-phosphotetronate decarboxylase
Equation: 3-dehydro-4-O-phospho-D-erythronate + H(+) = dihydroxyacetone phosphate + CO2
Left side:
- 3-dehydro-4-O-phospho-D-erythronate [(R)-2-hydroxy-3-oxo-4-(phosphonatooxy)butanoate(3−)]: CHEBI:136593; formula C4H4O8P, charge -3; SMILES O=C([O-])[C@H](O)C(=O)COP(=O)([O-])[O-]
- H(+) [hydron]: CHEBI:15378; formula H, charge 1; SMILES [H+]
Right side:
- dihydroxyacetone phosphate [glycerone phosphate(2−)]: CHEBI:57642; formula C3H5O6P, charge -2; SMILES O=C(CO)COP(=O)([O-])[O-]
- CO2 [carbon dioxide]: CHEBI:16526; formula CO2, charge 0; SMILES O=C=O
Reaction SMILES (left to right): O=C([O-])[C@H](O)C(=O)COP(=O)([O-])[O-].[H+]>>O=C(CO)COP(=O)([O-])[O-].O=C=O
Status: approved, chemically balanced.
Cross-references: MetaCyc RXN-18589; KEGG R11717
Comment: RHEA:52416 part of RHEA:52408 In some species this reaction is catalyzed by an enzyme but it does also occur spontaneously.

Enzymes curated in Swiss-Prot (5 proteins, 5 organisms):
- Cupriavidus necator (strain ATCC 17699 / DSM 428 / KCTC 22496 / NCIMB 10442 / H16 / Stanier 337) (Ralstonia eutropha): otnC, 3-oxo-tetronate 4-phosphate decarboxylase (Q0KBC9; experimental; PMID:27402745)
- Escherichia coli O6:H1 (strain CFT073 / ATCC 700928 / UPEC): otnC, 3-oxo-tetronate 4-phosphate decarboxylase (A0A0H2VA12; experimental; PMID:27402745)
- Haemophilus influenzae (strain ATCC 51907 / DSM 11121 / KW20 / Rd): otnC, 3-oxo-tetronate 4-phosphate decarboxylase (Q57199; experimental; PMID:27402745)
- Pectobacterium atrosepticum (strain SCRI 1043 / ATCC BAA-672) (Erwinia carotovora subsp. atroseptica): otnC, 3-oxo-tetronate 4-phosphate decarboxylase (Q6CZ24; experimental; PMID:27402745)
- Escherichia coli (strain K12): otnC, 3-oxo-tetronate 4-phosphate decarboxylase (Q46890; by similarity)

Literature: PMID:27402745
